dinophysistoxin 1
Homo sapiens, Comparative Toxicogenomics Database, MeSH C051904

Dinophysistoxin 1 results in increased expression of mRNA:
- ABTB2, ALDOC, ATF3, ATXN3, BCL2L11, BIK, BPGM, C11orf96, CALR, CANX, CCK, CCT4, CCT7, CD44, CEBPB, CHRFAM7A, CHRNA7, CREBBP, CUL2, CXCR4, DDIT3, DEPP1, DLAT, DNAJB2, DNAJB9, DNAJC10, DRC10, DUSP4, DUSP5, EGLN1, EGLN2, EGLN3, EGR1, ELOB, ELOC, EMP1, ENO3, EPAS1, ERN1, ERO1B, F2RL1, FOS, GSTM1, GSTM3, GSTP1, HIF1AN, HK2, HSPA2, HTRA2, IER3, IRS2, JUN, KLF4, LDLR, LFNG, MANF, MAP2K3, MAPK8, MGST1, MGST3, MMP1, MT1G, MT1H, NR4A1, NRIP3, PFDN2, PHLDA2, PLAU, PLAUR, PLK2, PLK3, PPP1R15A, RASD1, RBX1, RHOC, RPS27A, SERPINB8, SERPINE2, SLC16A3, SLC2A1, SLC6A10P, SNAI1, SOX8, TCP1, TOR1A, TPI1, UBA52, UBB, UBC, UBE2D1, UBE2D2, UBE2D3, UGGT1, VEGFA (PMID 28939011)
- CDKN1C, CEACAM1, DDIT4, MAFB, OSR2, RGS16, TUBB3, VASN (PMID 21853993)

Dinophysistoxin 1 results in decreased expression of mRNA:
- ANXA8L1, BACE1, BFSP1, C2orf15, CHST9, CREG2, CRYL1, DHCR24, DHTKD1, DMD, DNAJC4, ENO2, EPHX2, EPSTI1, FAM120C, FDFT1, FDPS, GPC5, GSTA1, GSTA4, GSTK1, GSTZ1, H1-4, H2AC6, H4C3, HEBP1, HK1, HMGCL, HMGCR, KCNJ16, LAMA1, LGSN, LINC00479, LYRM9, MAB21L4, MDH1, MDH2, MVD, MYO5C, NEURL1B, NMNAT3, NR2F2, NTN4, OGDHL, PALM3, PDGFRL, PDZK1, PFKM, PGM1, PIGZ, RBKS, REEP1, RNF128, SC5D, SIL1, SLC1A1, SMIM14, SREBF2, STARD4, TBC1D8B, TMEM187, TMEM54, WNT6, ZC3H6 (PMID 28939011)
- NPPB (PMID 21853993)

Dinophysistoxin 1 affects the expression of mRNA:
- EP300, GPI, HIF1A, HIF3A, PDHA1 (PMID 28939011)

Effects on cell and tissue processes:
- dinophysistoxin 1 results in increased cell death, in Caco-2 Cells (PMID 28939011)
